Organism: Homo sapiens

Regulation collected from pathway and interaction resources:
Binding partners, no direction known: BCL6 [HuRI, IntAct; PMID 25416956, 32296183]

Target: LIMS4
Identifier: P0CW20
Protein name: LIM and senescent cell antigen-like-containing domain protein 4